Curated chemical-gene interactions, Comparative Toxicogenomics Database
Organism: organism not stated

Interactions in context:
- ABCB1A protein results in increased transport of the compound (PMID 20513441)

Compound: Xanthenes (MeSH D014966)
